N,N'-Bis(2-mercaptoethyl)isophthalamide
Homo sapiens, Comparative Toxicogenomics Database, MeSH C000629929

N,N'-Bis(2-mercaptoethyl)isophthalamide results in increased expression of protein:
- SLC40A1 (PMID 34165617)

Interactions in context:
- N,N'-Bis(2-mercaptoethyl)isophthalamide inhibits the reaction [Lead results in increased expression of GFAP protein] (PMID 34165617)
- N,N'-Bis(2-mercaptoethyl)isophthalamide inhibits the reaction [Lead results in increased expression of IL1B protein] (PMID 34165617)
- [Lead co-treated with N,N'-Bis(2-mercaptoethyl)isophthalamide] results in increased expression of SLC40A1 protein (PMID 34165617)

Effects on cell and tissue processes:
- N,N'-Bis(2-mercaptoethyl)isophthalamide inhibits the reaction [Lead results in decreased cellular metabolic process], in Neuroglia, Cell Line, Tumor (PMID 34165617)
- N,N'-Bis(2-mercaptoethyl)isophthalamide inhibits the reaction [[Lead affects glutathione metabolic process] which results in decreased abundance of Glutathione], in Neuroglia, Cell Line, Tumor, Intracellular Space (PMID 34165617)
- N,N'-Bis(2-mercaptoethyl)isophthalamide inhibits the reaction [Lead results in increased necrotic cell death], in Neuroglia, Cell Line, Tumor (PMID 34165617)
